pralatrexate
Type: chemical
Organism: Homo sapiens
Identifier: CHEBI:71223

Targets:
pralatrexate (chemical) down-regulates the activity of DHFR by chemical inhibition. PMID 19221750, PMID 23409799
pralatrexate (chemical) down-regulates the activity of TYMS by chemical inhibition. PMID 23409799